small subunit ribosomal protein S2e
KEGG ortholog K02981
Symbol: RP-S2e, RPS2

[Pathways]
- Ribosome (map03010)
- Coronavirus disease - COVID-19 (map05171)

[Functional classification]
- KEGG Orthology (KO) > Brite Hierarchies > Protein families: genetic information processing > Ribosome
- Ribosome > Ribosomal proteins > Eukaryotes > Small subunit
- Ribosomal proteins [br01610.html] > Ribosomal proteins in prokaryotes and eukaryotes

[Genes in model organisms]
- Homo sapiens (human): RPS2
- Mus musculus (house mouse): Gm45855, Gm50601, Gm6139, Gm10420, Rps2
- Drosophila melanogaster (fruit fly): RpS2
- Caenorhabditis elegans (nematode): rps-2
- Saccharomyces cerevisiae (budding yeast): RPS2
- Arabidopsis thaliana (thale cress): XW6, AT1G58684, AT1G58983, AT1G59359, AT2G41840, AT3G57490
- Rattus norvegicus (rat): Rps2-ps17, Rps2-ps42, Rps2
- Danio rerio (zebrafish): rps2
- Schizosaccharomyces pombe (fission yeast): rps2
- Oryza sativa japonica (Japanese rice): 4334512, 4342695

[Cross-references]
- COG: COG0098
- GO: 0022627

[References]
- Bernstein KA et al. The small-subunit processome is a ribosome assembly intermediate. Eukaryot Cell 3:1619-26 (2004) doi:10.1128/EC.3.6.1619-1626.2004
